DCHS2 (Homo sapiens): relations recorded in Comparative Toxicogenomics Database
Gene-to-gene relations here were derived automatically, often by joining two papers through a shared chemical. They need not mean that one gene acts on the other.

DCHS2 is affected by (+)-catechin [PMID 24763279]; 4,4'-sulfonyldiphenol [PMID 31601247]; Aflatoxin B2 alpha [PMID 30157460]; CGP 52608 [PMID 28238834]; O-methyleugenol [PMID 32234424]; aflatoxin B1 [PMID 27153756, 30157460]; aristolochic acid A [PMID 33212167]; benzo[a]pyrene [PMID 27901495, 30157460, 32234424]; benzo[e]pyrene [PMID 30157460]; bis(2-ethylhexyl) phthalate [PMID 31163220]; bisphenol A [PMID 25181051, 27685785, 30816183, 31601247, 33376534]; folic acid [PMID 21867686]; fulvestrant [PMID 31601247]; methapyrilene [PMID 30157460]; permethrin [PMID 37047231]; pinosylvin [PMID 23333577].
DCHS2 is in a complex with RORA.